Text mining of the figure suggests these Homo sapiens genes: STXBP1, PRKCZ, CRK, PRKCA, APP, CA3, CA1, PTPN11, MAPK14, GYS1, SHC3, TSC2, MTOR, RAPGEF1, INSR, MAP2K5, MAP3K12, SORBS1, AKT2, MAP2K1, MAP3K14, PRKCD, RHOQ, TBC1D4, MAPK10, SNAP25, MAP2K4, PTEN

Caption: (a) Heat map of reversed DEGs within the insulin signaling in different cell clusters. (b-c) RNAscope analysis of Stxbp1, a gene of the insulin/EGFR pathway with known function in neurotransmission and a robust reversed expression pattern in EN. Scale bar, 200 μm. n = 3 mice. Bar graphs show the mean with S.E.M. Asterisks indicate significant differences by t-test. ns, non-significant. (d) Some of the DEGs in the EGFR pathway. (e) Some of the DEGs in the insulin pathway. Images were generated from the KEGG pathway database
Paper: Multi-omics delineate growth factor network underlying exercise effects in an Alzheimer’s mouse model. Xin Li, et al. bioRxiv. 2024 May 05;NA(NA). PMC11092636, F3
Pathway figure: Exercise activates the EGFR/insulin signaling
